(9Z,12Z,15Z)-octadecatrienamide + H2O = (9Z,12Z,15Z)-octadecatrienoate + NH4(+)
Rhea reaction RHEA:62976

Left side:
- (9Z,12Z,15Z)-octadecatrienamide: CHEBI:142684; formula C18H31NO, charge 0; SMILES CC/C=C\C/C=C\C/C=C\CCCCCCCC(N)=O
- H2O [water]: CHEBI:15377; formula H2O, charge 0; SMILES O
Right side:
- (9Z,12Z,15Z)-octadecatrienoate [α-linolenate]: CHEBI:32387; formula C18H29O2, charge -1; SMILES CC/C=C\C/C=C\C/C=C\CCCCCCCC(=O)[O-]
- NH4(+) [ammonium]: CHEBI:28938; formula H4N, charge 1; SMILES [NH4+]
Reaction SMILES (left to right): CC/C=C\C/C=C\C/C=C\CCCCCCCC(N)=O.[H]O[H]>>CC/C=C\C/C=C\C/C=C\CCCCCCCC(=O)[O-].[H][N+]([H])([H])[H]
Status: approved, chemically balanced.
Specific form of: a fatty acylamide + H2O = a fatty acid + NH4(+) (RHEA:63032)

Enzymes curated in Swiss-Prot (4 proteins, 4 organisms):
- Rattus norvegicus (Rat): Faah, Fatty-acid amide hydrolase 1 (P97612; physiological direction left-to-right; experimental; PMID:11128635)
- Homo sapiens (Human): FAAH, Fatty-acid amide hydrolase 1 (O00519; physiological direction left-to-right; by similarity)
- Mus musculus (Mouse): Faah, Fatty-acid amide hydrolase 1 (O08914; physiological direction left-to-right; by similarity)
- Sus scrofa (Pig): FAAH, Fatty-acid amide hydrolase 1 (Q9TUI8; physiological direction left-to-right; by similarity)

Literature: PMID:11128635
